Causal activity model. Organism: Saccharomyces cerevisiae S288C.

1. Glc2Man9GlcNAc2 oligosaccharide glucosidase activity, enabled by ROT2 [PMID 8910335]
   part of: N-glycan processing [PMID 16373354]

Gene products: ROT2

Model: enabled by ROT2 Scer